Novel Therapeutics for the Treatment of Burn Infection
Novel Therapeutics for the Treatment of Burn Infection. Christen E. Salyer, et al. Surg Infect (Larchmt).  February 2021;22(1):113-120. PMC7826423, F2

Leukocyte immune modulation. Burn injury can result in profound derangement of inflammatory response. In pre-clinical models, therapy with immune modulators has shown promise in improving outcomes. Modulation of TLR4 receptor pathway by monophosphate lipid A induces down-regulation of innate immune arm, whereas modulation by IL-7 and Flt3L pathways can up-regulate adaptive immunity.

Text mining of the figure suggests these Homo sapiens genes: IL7, LINC02605, FLT3LG, IL7R, TLR4, CXCL10, CXCL11, CXCL12, CXCL13, CXCL14, CXCL9, PF4, CXCL1, CXCL2, CXCL3, CXCL5, CXCL6, CXCL8, PPBP, CD274, PDCD1, RPL17, SNCA, SPATA2, IRF6
